Pathway figure: Lymph node priming phase: recognition of major histocompatibility complex (MHC) by T-cell receptor (TCR), coactivating CD 28/B7 pathway activation and subsequent intracellular transduction leading to T-cell activity
Paper: Immune checkpoint blockade in small cell lung cancer: is there a light at the end of the tunnel?. Luca Paglialunga, et al. ESMO Open. 2016;1(4):e000022. PMC5070242, F1

Caption: (A) Lymph node priming phase: recognition of major histocompatibility complex (MHC) by T-cell receptor (TCR), coactivating CD 28/B7 pathway activation and subsequent intracellular transduction leading to T-cell activity. On the other hand, cytotoxic T-lymphocyte antigen-4 (CTLA-4) mediated downregulation of T-cell priming can be reverted with anti-CTLA-4 antibodies. (B) Effector phase: programmed cell death-1 (PD-1)/programmed death-ligand 1 inhibitory interaction in the tumour microenvironment that can be dampened by therapy with immune checkpoint blockade.
